Amino Acid Metabolism in Homo sapiens
Subsystem of Bordbar2011_TissueSpecific-Adipocyte_MetabolicNetwork (BioModels MODEL1111070000), a genome-scale metabolic model of Homo sapiens. It holds 4 reactions and 6 genes.

1. aspartate transaminase, mitochondrial
   2-Oxoglutarate + L-Aspartate <-> L-Glutamate + Oxaloacetate  (mitochondrion)
   Genes: NM_002080.2

2. 3-hydroxyacyl-CoA dehydrogenase (2-Methylacetoacetyl-CoA), mitochondrial
   (S)-3-Hydroxy-2-methylbutyryl-CoA + Nicotinamide adenine dinucleotide <-> 2-Methyl-3-acetoacetyl-CoA + H+ + Nicotinamide adenine dinucleotide - reduced  (mitochondrion)
   Genes: NM_001037811.2 or NM_004493.2

3. pyrroline-5-carboxylate reductase
   1-Pyrroline-5-carboxylate + 2 H+ + Nicotinamide adenine dinucleotide phosphate - reduced -> Nicotinamide adenine dinucleotide phosphate + L-Proline  (cytoplasm)
   Genes: NM_013328.2 or NM_023078.1

4. phosphoglycerate dehydrogenase
   3-Phospho-D-glycerate + Nicotinamide adenine dinucleotide <-> 3-Phosphohydroxypyruvate + H+ + Nicotinamide adenine dinucleotide - reduced  (cytoplasm)
   Genes: NM_006623.2

Genes: NM_002080.2, NM_001037811.2, NM_004493.2, NM_013328.2, NM_023078.1, NM_006623.2